Reaction: H(+) (MNXM1) + (1S,4R)-1-hydroxylimonen-2-one (MNXM733087) + O2 (MNXM735438) + NADPH (MNXM738702) = NADP(+) (MNXM5) + (4R,7R)-7-hydroxy-4-isopropenyl-7-methyloxepan-2-one (MNXM6519) + H2O (WATER)
Mass and charge balanced.
Compounds:
- H(+) (MNXM1; mnx:PROTON), H, charge 1, SMILES [H+]
- (1S,4R)-1-hydroxylimonen-2-one (MNXM733087; chebi:38249), C10H16O2, charge 0, SMILES C=C(C)[C@@H]1CC[C@](C)(O)C(=O)C1
- O2 (MNXM735438; chebi:15379), O2, charge 0, SMILES O=O
- NADPH (MNXM738702; chebi:57783), C21H26N7O17P3, charge -4, SMILES NC(=O)C1=CN([C@@H]2O[C@H](COP(=O)([O-])OP(=O)([O-])OC[C@H]3O[C@@H](N4C=NC5=C4N=CN=C5N)[C@H](OP(=O)([O-])[O-])[C@@H]3O)[C@@H](O)[C@H]2O)C=CC1
- NADP(+) (MNXM5; chebi:58349), C21H25N7O17P3, charge -3, SMILES NC(=O)C1=CC=C[N+]([C@@H]2O[C@H](COP(=O)([O-])OP(=O)([O-])OC[C@H]3O[C@@H](N4C=NC5=C4N=CN=C5N)[C@H](OP(=O)([O-])[O-])[C@@H]3O)[C@@H](O)[C@H]2O)=C1
- (4R,7R)-7-hydroxy-4-isopropenyl-7-methyloxepan-2-one (MNXM6519; chebi:138597), C10H16O3, charge 0, SMILES C=C(C)[C@@H]1CC[C@](C)(O)OC(=O)C1
- H2O (WATER; mnx:WATER), H2O, charge 0, SMILES [H]O[H]

The same reaction in each source database:
- KEGG: (1S,4R)-1-Hydroxy-2-oxolimonene + NADPH + Oxygen + H+ <=> (4R)-7-Hydroxy-4-isopropenyl-7-methyl-2-oxo-oxepanone + NADP+ + H2O
- MetaCyc: (1S,4R)-1-hydroxymenth-8-en-2-one + NADPH + H+ + dioxygen => (4R)-7-hydroxy-4-isoprenyl-7-methyl-2-oxo-oxepanone + NADP+ + H2O
- Rhea: (1S,4R)-1-hydroxylimonen-2-one + NADPH + O2 + H(+) = (4R,7R)-7-hydroxy-4-isopropenyl-7-methyloxepan-2-one + NADP(+) + H2O
- ModelSEED: NADPH + O2 + H+ + (1S,4R)-1-Hydroxy-2-oxolimonene = H2O + NADP + (3R,6R)-3-isopropenyl-4-hydroxy-hexano-6-lactone
- ModelSEED: NADPH + O2 + H+ + (1S,4R)-1-Hydroxy-2-oxolimonene = H2O + NADP + (4R)-7-Hydroxy-4-isopropenyl-7-methyl-2-oxo-oxepanone

Names: (1S,4R)-1-hydroxymenth-8-en-2-one,NADPH:oxygen oxidoreductase; RXN-9415.c; monocyclic monoterpene ketone monooxygenase
EC numbers: 1.14.13.105 (monocyclic monoterpene ketone monooxygenase)
Source identifiers: KEGG R06400, MetaCyc RXN-9415, Rhea 53408, ModelSEED rxn25557, ModelSEED rxn39710
MetaNetX MNXR110217
